Thifensulfuron-methyl: biotransformation pathway (enviPath, EAWAG-SOIL)

Under aerobic conditions, thifensulfuron-metyhl was rapidly degraded, with a half-life between 4-6 days based on one study. Thifensulfuron-methyl was mineralised to a large extent (up to 50%). Ten metabolites were formed of which Thifensulfuron acid (IN-L9225), Triazine amine (IN-A4098) and O-demethyl-Thifensulfuron-methyl (IN-L9226) were accounted as major metabolites. Three other metabolites, namely O-desmethyl thifensulfuron acid (IN-JZ789), 2-acid-3-triuret and 2-Acid-3-sulfonamide (IN-L9223) reached trigger criteria concentrations (>10% single time point, >5% on two consecutive time points or >5% at the end of the study). Metabolites that are not drawn as part of the pathway, have been observed in degradation studies but have not been included in any suggested pathways.